pyrimidine nucleobases salvage I

Organism: Arabidopsis thaliana
Source: AraCyc 15.0

Reaction steps:
1. 5-phospho-α-D-ribose 1-diphosphate + uracil => diphosphate + UMP (EC 2.4.2.9; URACIL-PRIBOSYLTRANS-RXN)
   enzyme: uracil phosphoribosyltransferase, encoded by AT1G55810.4, AT3G27190.1, AT3G27440.1, AT4G26510.1; evidence: computational
   enzyme: uridine kinase/uracil phosphoribosyltransferase, encoded by AT5G40870.1; evidence: experimental, PMID 17143579
   enzyme: uracil phosphoribosyltransferase, encoded by AT3G53900.2; located in plastid; evidence: computational, experimental, PMID 19563437

Genes (6): UKL3, UKL2, UKL5, UKL4, UK/UPRT1, UPP

Identifier: PWY-7183
Synonyms: uracil salvage
Pathway class: Pyrimidine Nucleotide Salvage
Part of: superpathway of pyrimidine nucleobases salvage; superpathway of pyrimidine ribonucleosides salvage
Linked pathways: uracil -> transport; UMP -> UTP and CTP de novo biosynthesis
Evidence: experimental
References: PMID 14658380

Summary:
General Background

The essential ribonucleoside triphosphates (UTP and CTP) can be synthesized either de novo (see superpathway of pyrimidine ribonucleotides de novo biosynthesis) or by utilizing free pyrimidine bases (uracil and cytosine) or their nucleosides (uridine and cytidine) by importing them from the environment. Both free bases and nucleosides can be imported into the cell by specialized transporters [PMID 8982282, 22616996, 22857534]. On the other hand, nucleotides (which are phosphorylated) can not be imported due to their negative charge, and thus can not be salvaged from the environment.

Salvage is very important for many types of organisms and cells. Studies with the plant Arabidopsis thaliana showed that uracil salvage is necessary for early development [PMID 19563437] and that uridine salvage plays a crucial role in photoassimilate allocation and partioning [PMID 21828290]. The inability to salvage uracil caused a light-dependent dramatic pale-green to albino phenotype, dwarfism and the inability to produce viable progeny in loss-of-function mutants [PMID 19563437]. In mammals it is generally accepted that only the liver and kidney maintain de novo pyrimidine and purine synthesis, and supply other tissues and organs, including the brain, with pyrimidine nucleosides (mainly uridine) and purine nucleosides and bases for nucleotide synthesis [PMID 11782482, 15772079, 16769123]. 

Any of the pyrimidine bases and pyrimidine nucleosides can in theory serve as a total source of pyrimidine for ribonucleoside triphosphates biosynthesis (and subsequently for deoxyribonucleoside triphosphates synthesis). It is well documented that yeast prefer to salvage nucleobases, while animals prefer the salvage of nucleosides.

About This Pathway

The key enzyme in the salvage of the pyrimidine nucleobase uracil is uracil phosphoribosyltransferase (UPRT) (EC 2.4.2.9), which transfers a phosphoribosyl group from 5-phospho-α-D-ribose 1-diphosphate (PRPP) to uracil, generating UMP in a single step. The enzyme is found in archaea, bacteria, lower eukaryotes and plants [PMID 16660311, 216696, 2189783, 8856065, 11773618, 14658380]. This pathway was shown to be the major route for uracil salvage in potato tubers [PMID 12244448].

Mammals lack the enzyme, and thereby are unable to perform the one-step salvage of uracil [PMID 15685165] and are limited to recycling pyrimidine nucleosides via uridine kinases (see pyrimidine ribonucleosides salvage I).

Some archaea, bacteria and lower eukaryotes that possess the enzyme cytosine deaminase (EC 3.5.4.1) are also able to salvage exogenously supplied cytosine by converting it to uracil (see pyrimidine nucleobases salvage II).
